Type: complex
Organism: Homo sapiens

Curated causal relations that act on it:
1. arginine (small molecule) down-regulates the activity of [this complex] by binding.
  Evidence (PMID 26972053; Homo sapiens): Here, we show that CASTOR1, a previously uncharacterized protein, interacts with GATOR2 and is required for arginine deprivation to inhibit mTORC1. CASTOR1 homodimerizes and can also heterodimerize with the related protein, CASTOR2. Arginine disrupts the CASTOR1-GATOR2 complex by binding to CASTOR1 with a dissociation constant of ~30 μM, and its arginine-binding capacity is required for arginine to activate mTORC1 in cells. Collectively, these results establish CASTOR1 as an arginine sensor for the mTORC1 pathway.
2. CASTOR1 (Cytosolic arginine sensor for mTORC1 subunit 1) is a component of [this complex].
  Evidence (PMID 26972053; Homo sapiens): Here, we show that CASTOR1, a previously uncharacterized protein, interacts with GATOR2 and is required for arginine deprivation to inhibit mTORC1. CASTOR1 homodimerizes and can also heterodimerize with the related protein, CASTOR2. Arginine disrupts the CASTOR1-GATOR2 complex by binding to CASTOR1 with a dissociation constant of ~30 μM, and its arginine-binding capacity is required for arginine to activate mTORC1 in cells. Collectively, these results establish CASTOR1 as an arginine sensor for the mTORC1 pathway.
3. MIOS (GATOR2 complex protein MIOS) is a component of [this complex].
  Evidence (PMID 26972053; Homo sapiens): Here, we show that CASTOR1, a previously uncharacterized protein, interacts with GATOR2 and is required for arginine deprivation to inhibit mTORC1. CASTOR1 homodimerizes and can also heterodimerize with the related protein, CASTOR2. Arginine disrupts the CASTOR1-GATOR2 complex by binding to CASTOR1 with a dissociation constant of ~30 μM, and its arginine-binding capacity is required for arginine to activate mTORC1 in cells. Collectively, these results establish CASTOR1 as an arginine sensor for the mTORC1 pathway.

Regulated entity: CASTOR1-GATOR2 arginine binding complex
Identifier: SIGNOR-C656
Members: MIOS, CASTOR1